Rsp5 catalyzes formation of Lys63-linked ubiquitin chains
GO-CAM causal activity model. Organism: Saccharomyces cerevisiae S288C.

Activities:
1. ubiquitin-ubiquitin ligase activity, enabled by RSP5 [PMID 19153599]
   part of: free ubiquitin chain polymerization [PMID 19153599]

Gene products: RSP5